TRIM22
Organism: Homo sapiens
Identifier: Q8IYM9
Protein name: E3 ubiquitin-protein ligase TRIM22

Regulation collected from pathway and interaction resources:
BIRC6+RPS27A complex activates TRIM22 [SIGNOR; PMID 34199813]
BIRC6+UBA52 complex activates TRIM22 [SIGNOR; PMID 34199813]
BIRC6+UBB complex activates TRIM22 [SIGNOR; PMID 34199813]
BIRC6+UBC complex activates TRIM22 [SIGNOR; PMID 34199813]
RPS27A+UBE2A complex activates TRIM22 [SIGNOR; PMID 34199813]
RPS27A+UBE2B complex activates TRIM22 [SIGNOR; PMID 34199813]
RPS27A+UBE2C complex activates TRIM22 [SIGNOR; PMID 34199813]
RPS27A+UBE2D1 complex activates TRIM22 [SIGNOR; PMID 34199813]
RPS27A+UBE2D2 complex activates TRIM22 [SIGNOR; PMID 34199813]
RPS27A+UBE2D3 complex activates TRIM22 [SIGNOR; PMID 34199813]
RPS27A+UBE2D4 complex activates TRIM22 [SIGNOR; PMID 34199813]
RPS27A+UBE2E1 complex activates TRIM22 [SIGNOR; PMID 34199813]
RPS27A+UBE2E2 complex activates TRIM22 [SIGNOR; PMID 34199813]
RPS27A+UBE2E3 complex activates TRIM22 [SIGNOR; PMID 34199813]
RPS27A+UBE2G1 complex activates TRIM22 [SIGNOR; PMID 34199813]
RPS27A+UBE2G2 complex activates TRIM22 [SIGNOR; PMID 34199813]
RPS27A+UBE2H complex activates TRIM22 [SIGNOR; PMID 34199813]
RPS27A+UBE2I complex activates TRIM22 [SIGNOR; PMID 34199813]
RPS27A+UBE2J1 complex activates TRIM22 [SIGNOR; PMID 34199813]
RPS27A+UBE2J2 complex activates TRIM22 [SIGNOR; PMID 34199813]
RPS27A+UBE2K complex activates TRIM22 [SIGNOR; PMID 34199813]
RPS27A+UBE2L3 complex activates TRIM22 [SIGNOR; PMID 34199813]
RPS27A+UBE2L5 complex activates TRIM22 [SIGNOR; PMID 34199813]
RPS27A+UBE2L6 complex activates TRIM22 [SIGNOR; PMID 34199813]
RPS27A+UBE2M complex activates TRIM22 [SIGNOR; PMID 34199813]
RPS27A+UBE2N complex activates TRIM22 [SIGNOR; PMID 34199813]
RPS27A+UBE2NL complex activates TRIM22 [SIGNOR; PMID 34199813]
RPS27A+UBE2Q1 complex activates TRIM22 [SIGNOR; PMID 34199813]
RPS27A+UBE2Q2 complex activates TRIM22 [SIGNOR; PMID 34199813]
RPS27A+UBE2R2 complex activates TRIM22 [SIGNOR; PMID 34199813]
RPS27A+UBE2S complex activates TRIM22 [SIGNOR; PMID 34199813]
RPS27A+UBE2T complex activates TRIM22 [SIGNOR; PMID 34199813]
RPS27A+UBE2U complex activates TRIM22 [SIGNOR; PMID 34199813]
RPS27A+UBE2V1 complex activates TRIM22 [SIGNOR; PMID 34199813]
RPS27A+UBE2V2 complex activates TRIM22 [SIGNOR; PMID 34199813]
RPS27A+UBE2W complex activates TRIM22 [SIGNOR; PMID 34199813]
RPS27A+UBE2Z complex activates TRIM22 [SIGNOR; PMID 34199813]
TP53 (Cellular tumor antigen p53) activates TRIM22 [SPIKE; PMID 18431400]
TRIM22 (E3 ubiquitin-protein ligase TRIM22) inhibits TRIM22 [SIGNOR; PMID 18656448]
UBA52+UBE2A complex activates TRIM22 [SIGNOR; PMID 34199813]
UBA52+UBE2B complex activates TRIM22 [SIGNOR; PMID 34199813]
UBA52+UBE2C complex activates TRIM22 [SIGNOR; PMID 34199813]
UBA52+UBE2D1 complex activates TRIM22 [SIGNOR; PMID 34199813]
UBA52+UBE2D2 complex activates TRIM22 [SIGNOR; PMID 34199813]
UBA52+UBE2D3 complex activates TRIM22 [SIGNOR; PMID 34199813]
UBA52+UBE2D4 complex activates TRIM22 [SIGNOR; PMID 34199813]
UBA52+UBE2E1 complex activates TRIM22 [SIGNOR; PMID 34199813]
UBA52+UBE2E2 complex activates TRIM22 [SIGNOR; PMID 34199813]
UBA52+UBE2E3 complex activates TRIM22 [SIGNOR; PMID 34199813]
UBA52+UBE2G1 complex activates TRIM22 [SIGNOR; PMID 34199813]
UBA52+UBE2G2 complex activates TRIM22 [SIGNOR; PMID 34199813]
UBA52+UBE2H complex activates TRIM22 [SIGNOR; PMID 34199813]
UBA52+UBE2I complex activates TRIM22 [SIGNOR; PMID 34199813]
UBA52+UBE2J1 complex activates TRIM22 [SIGNOR; PMID 34199813]
UBA52+UBE2J2 complex activates TRIM22 [SIGNOR; PMID 34199813]
UBA52+UBE2K complex activates TRIM22 [SIGNOR; PMID 34199813]
UBA52+UBE2L3 complex activates TRIM22 [SIGNOR; PMID 34199813]
UBA52+UBE2L5 complex activates TRIM22 [SIGNOR; PMID 34199813]
UBA52+UBE2L6 complex activates TRIM22 [SIGNOR; PMID 34199813]
UBA52+UBE2M complex activates TRIM22 [SIGNOR; PMID 34199813]
UBA52+UBE2N complex activates TRIM22 [SIGNOR; PMID 34199813]
UBA52+UBE2NL complex activates TRIM22 [SIGNOR; PMID 34199813]
UBA52+UBE2Q1 complex activates TRIM22 [SIGNOR; PMID 34199813]
UBA52+UBE2Q2 complex activates TRIM22 [SIGNOR; PMID 34199813]
UBA52+UBE2R2 complex activates TRIM22 [SIGNOR; PMID 34199813]
UBA52+UBE2S complex activates TRIM22 [SIGNOR; PMID 34199813]
UBA52+UBE2T complex activates TRIM22 [SIGNOR; PMID 34199813]
UBA52+UBE2U complex activates TRIM22 [SIGNOR; PMID 34199813]
UBA52+UBE2V1 complex activates TRIM22 [SIGNOR; PMID 34199813]
UBA52+UBE2V2 complex activates TRIM22 [SIGNOR; PMID 34199813]
UBA52+UBE2W complex activates TRIM22 [SIGNOR; PMID 34199813]
UBA52+UBE2Z complex activates TRIM22 [SIGNOR; PMID 34199813]
UBB+UBE2A complex activates TRIM22 [SIGNOR; PMID 34199813]
UBB+UBE2B complex activates TRIM22 [SIGNOR; PMID 34199813]
UBB+UBE2C complex activates TRIM22 [SIGNOR; PMID 34199813]
UBB+UBE2D1 complex activates TRIM22 [SIGNOR; PMID 34199813]
UBB+UBE2D2 complex activates TRIM22 [SIGNOR; PMID 34199813]
UBB+UBE2D3 complex activates TRIM22 [SIGNOR; PMID 34199813]
UBB+UBE2D4 complex activates TRIM22 [SIGNOR; PMID 34199813]
UBB+UBE2E1 complex activates TRIM22 [SIGNOR; PMID 34199813]
UBB+UBE2E2 complex activates TRIM22 [SIGNOR; PMID 34199813]
UBB+UBE2E3 complex activates TRIM22 [SIGNOR; PMID 34199813]
UBB+UBE2G1 complex activates TRIM22 [SIGNOR; PMID 34199813]
UBB+UBE2G2 complex activates TRIM22 [SIGNOR; PMID 34199813]
UBB+UBE2H complex activates TRIM22 [SIGNOR; PMID 34199813]
UBB+UBE2I complex activates TRIM22 [SIGNOR; PMID 34199813]
UBB+UBE2J1 complex activates TRIM22 [SIGNOR; PMID 34199813]
UBB+UBE2J2 complex activates TRIM22 [SIGNOR; PMID 34199813]
UBB+UBE2K complex activates TRIM22 [SIGNOR; PMID 34199813]
UBB+UBE2L3 complex activates TRIM22 [SIGNOR; PMID 34199813]
UBB+UBE2L5 complex activates TRIM22 [SIGNOR; PMID 34199813]
UBB+UBE2L6 complex activates TRIM22 [SIGNOR; PMID 34199813]
UBB+UBE2M complex activates TRIM22 [SIGNOR; PMID 34199813]
UBB+UBE2N complex activates TRIM22 [SIGNOR; PMID 34199813]
UBB+UBE2NL complex activates TRIM22 [SIGNOR; PMID 34199813]
UBB+UBE2Q1 complex activates TRIM22 [SIGNOR; PMID 34199813]
UBB+UBE2Q2 complex activates TRIM22 [SIGNOR; PMID 34199813]
UBB+UBE2R2 complex activates TRIM22 [SIGNOR; PMID 34199813]
UBB+UBE2S complex activates TRIM22 [SIGNOR; PMID 34199813]
UBB+UBE2T complex activates TRIM22 [SIGNOR; PMID 34199813]
UBB+UBE2U complex activates TRIM22 [SIGNOR; PMID 34199813]
UBB+UBE2V1 complex activates TRIM22 [SIGNOR; PMID 34199813]
UBB+UBE2V2 complex activates TRIM22 [SIGNOR; PMID 34199813]
UBB+UBE2W complex activates TRIM22 [SIGNOR; PMID 34199813]
UBB+UBE2Z complex activates TRIM22 [SIGNOR; PMID 34199813]
UBC+UBE2A complex activates TRIM22 [SIGNOR; PMID 34199813]
UBC+UBE2B complex activates TRIM22 [SIGNOR; PMID 34199813]
UBC+UBE2C complex activates TRIM22 [SIGNOR; PMID 34199813]
UBC+UBE2D1 complex activates TRIM22 [SIGNOR; PMID 34199813]
UBC+UBE2D2 complex activates TRIM22 [SIGNOR; PMID 34199813]
UBC+UBE2D3 complex activates TRIM22 [SIGNOR; PMID 34199813]
UBC+UBE2D4 complex activates TRIM22 [SIGNOR; PMID 34199813]
UBC+UBE2E1 complex activates TRIM22 [SIGNOR; PMID 34199813]
UBC+UBE2E2 complex activates TRIM22 [SIGNOR; PMID 34199813]
UBC+UBE2E3 complex activates TRIM22 [SIGNOR; PMID 34199813]
UBC+UBE2G1 complex activates TRIM22 [SIGNOR; PMID 34199813]
UBC+UBE2G2 complex activates TRIM22 [SIGNOR; PMID 34199813]
UBC+UBE2H complex activates TRIM22 [SIGNOR; PMID 34199813]
UBC+UBE2I complex activates TRIM22 [SIGNOR; PMID 34199813]
UBC+UBE2J1 complex activates TRIM22 [SIGNOR; PMID 34199813]
UBC+UBE2J2 complex activates TRIM22 [SIGNOR; PMID 34199813]
UBC+UBE2K complex activates TRIM22 [SIGNOR; PMID 34199813]
UBC+UBE2L3 complex activates TRIM22 [SIGNOR; PMID 34199813]
UBC+UBE2L5 complex activates TRIM22 [SIGNOR; PMID 34199813]
UBC+UBE2L6 complex activates TRIM22 [SIGNOR; PMID 34199813]
UBC+UBE2M complex activates TRIM22 [SIGNOR; PMID 34199813]
UBC+UBE2N complex activates TRIM22 [SIGNOR; PMID 34199813]
UBC+UBE2NL complex activates TRIM22 [SIGNOR; PMID 34199813]
UBC+UBE2Q1 complex activates TRIM22 [SIGNOR; PMID 34199813]
UBC+UBE2Q2 complex activates TRIM22 [SIGNOR; PMID 34199813]
UBC+UBE2R2 complex activates TRIM22 [SIGNOR; PMID 34199813]
UBC+UBE2S complex activates TRIM22 [SIGNOR; PMID 34199813]
UBC+UBE2T complex activates TRIM22 [SIGNOR; PMID 34199813]
UBC+UBE2U complex activates TRIM22 [SIGNOR; PMID 34199813]
UBC+UBE2V1 complex activates TRIM22 [SIGNOR; PMID 34199813]
UBC+UBE2V2 complex activates TRIM22 [SIGNOR; PMID 34199813]
UBC+UBE2W complex activates TRIM22 [SIGNOR; PMID 34199813]
UBC+UBE2Z complex activates TRIM22 [SIGNOR; PMID 34199813]
UBE2D2 (Ubiquitin-conjugating enzyme E2 D2) activates TRIM22 [SIGNOR; PMID 18656448]
IRF1 (Interferon regulatory factor 1) induces transcription of TRIM22 [ExTRI, GEREDB, NTNU.Curated, TRRUST, DoRothEA confidence D; PMID 20631312, 21683060, 23659673, 23670564, 23729439]
TP53 (Cellular tumor antigen p53) induces transcription of TRIM22 [DoRothEA-reviews, ExTRI, GEREDB, NTNU.Curated, PAZAR, RegNetwork, TFactS, TRED, TRRUST, DoRothEA confidence A; PMID 15064739, 24183724]
CREBBP (Histone lysine acetyltransferase CREBBP) induces transcription of TRIM22 [TRRUST; PMID 23670564]
EP300 (Histone acetyltransferase p300) induces transcription of TRIM22 [TRRUST; PMID 23670564]
FOXP3 (Forkhead box protein P3) regulates transcription of TRIM22 [HTRIdb; PMID 20554955]
TP73 (Tumor protein p73) regulates transcription of TRIM22 [HTRIdb; PMID 21245298]
Binding partners, no direction known: CIC [HPRD, SPIKE; PMID 16713569]; RERE [HPRD, SPIKE; PMID 16713569]; USP7 [HPRD, SPIKE; PMID 16713569]

Intercellular roles and location: intracellular